Data on one enzyme class from the literature (BRENDA)
Reaction: S-adenosyl-L-methionine + 4-Methoxybenzoate = methyl 4-methoxybenzoate + S-adenosyl-L-homocysteine

Natural substrates and products:
- S-adenosyl-L-methionine + 4-methoxybenzoate -> methyl 4-methoxybenzoate + S-adenosyl-L-homocysteine; Rhaphiolepis bibas [Koeduka 2016]

Substrates and products:
- recombinant MBMT protein expressed in Escherichia coli shows the highest substrate preference toward 4-methoxybenzoic acid. EjMT1 shows high activity with 3-methoxybenzoic acid and vanillic acid. The activity of EjMBMT with benzoic acid, 2-methoxybenzoic acid, anthranilic acid, and jasmonic acid is approximately half of that with p-methoxybenzoic acid. Enzyme EjMBMT displays negligible activity to salicylic acid, shikimic acid, and caffeic acid, no activity with indole-3-acetic acid and cinnamic acid. The enzyme is relatively specific for methoxybenzoic acids and the methoxy group on a benzene ring might be important for either enzyme binding or methyl group transfer from SAM by EjMBMT; Rhaphiolepis bibas [Koeduka 2016]
- S-adenosyl-L-methionine + 2-methoxybenzoate -> methyl 2-methoxybenzoate + S-adenosyl-L-homocysteine (low activity); Rhaphiolepis bibas [Koeduka 2016]
- S-adenosyl-L-methionine + 3-methoxybenzoate -> methyl 3-methoxybenzoate + S-adenosyl-L-homocysteine (high activity); Rhaphiolepis bibas [Koeduka 2016]
- S-adenosyl-L-methionine + 4-methoxybenzoate -> methyl 4-methoxybenzoate + S-adenosyl-L-homocysteine (best substrate); Rhaphiolepis bibas [Koeduka 2016]
- S-adenosyl-L-methionine + anthranilate -> methyl anthranilate + S-adenosyl-L-homocysteine (low activity); Rhaphiolepis bibas [Koeduka 2016]
- S-adenosyl-L-methionine + jasmonate -> methyl jasmonate + S-adenosyl-L-homocysteine (low activity); Rhaphiolepis bibas [Koeduka 2016]
- S-adenosyl-L-methionine + vanillate -> methyl vanillate + S-adenosyl-L-homocysteine; Rhaphiolepis bibas [Koeduka 2016]

Cofactors:
- S-adenosyl-L-methionine; Rhaphiolepis bibas [Koeduka 2016]

KM:
- 0.0091 mM for S-adenosyl-L-methionine (pH 6.5, 25°C, recombinant enzyme); Rhaphiolepis bibas [Koeduka 2016]
- 0.1373 mM for 4-Methoxybenzoate (pH 6.5, 25°C, recombinant enzyme); Rhaphiolepis bibas [Koeduka 2016]

kcat:
- 0.018 s-1 for 4-Methoxybenzoate (pH 6.5, 25°C, recombinant enzyme); Rhaphiolepis bibas [Koeduka 2016]
- 0.018 s-1 for S-adenosyl-L-methionine (pH 6.5, 25°C, recombinant enzyme); Rhaphiolepis bibas [Koeduka 2016]

kcat/KM:
- 0.131 mM-1 s-1 for 4-Methoxybenzoate (pH 6.5, 25°C, recombinant enzyme); Rhaphiolepis bibas [Koeduka 2016]
- 1.98 mM-1 s-1 for S-adenosyl-L-methionine (pH 6.5, 25°C, recombinant enzyme); Rhaphiolepis bibas [Koeduka 2016]

Function:
- evolution (in contrast to benzoic acid carboxyl methyltransferase (BAMT) and benzoic acid/salicylic acid carboxyl methyltransferase (EC 2.1.1.274/2.1.1.273), MBMT also displays activity towards both benzoic acid and jasmonic acid. Phylogenetic analysis reveals that loquat MBMT forms a monophyletic group with jasmonic acid carboxyl methyltransferases (JMTs, EC 2.1.1.141) from other plant species. Plant enzymes with same BAMT activity have evolved independently); Rhaphiolepis bibas [Koeduka 2016]
- metabolism (it appears likely that a para-hydroxyl group of p-hydroxybenzoic acid is first methylated by an yet unidentified O-methyltransferase, then EjMBMT converts the resulting p-methoxybenzoic acid to methyl 4-methoxybenzoate in vivo, but not vice versa); Rhaphiolepis bibas [Koeduka 2016]
- physiological function (EjMT1 encodes a p-methoxybenzoic acid carboxyl methyltransferase (MBMT), an enzyme capable of converting p-methoxybenzoic acid to methyl p-methoxybenzoate via methylation of the carboxyl group. 4-Methoxybenzaldehyde and methyl 4-methoxybenzoate, along with (2-nitroethyl) benzene, are major components of the floral scent of the Japanese loquat (Eriobotrya japonica). Distribution of volatile benzenoids in different parts of the loquat plant, overview); Rhaphiolepis bibas [Koeduka 2016]

Source tissue:
- the floral trichomes do not contribute to the production of volatile benzenoids in loquat. EjMT1 is highly expressed in flower petals as compared to the other three EjMT genes. The transcript levels of EjMT1 gene increase as buds matured into flowers and those of EjMT1 are 100 to 300folds higher in flower tissues than in leaves. Quantitative enzyme expression analysis by RT-PCR; Rhaphiolepis bibas [Koeduka 2016]
- flower (inflorescences of loquat flowers constitute stiff panicles, open flowers are classified as one of four developmental stages, stage 1, stage 2, stage 3, or stage 4. Transcript levels of MBMT continually increase throughout the flower development with peak expression occurring in fully opened flowers); Rhaphiolepis bibas [Koeduka 2016]
- leaf (low enzyme level); Rhaphiolepis bibas [Koeduka 2016]
- petal; Rhaphiolepis bibas [Koeduka 2016]

pH optimum:
- 6-6.5 (recombinant enzyme); Rhaphiolepis bibas [Koeduka 2016]

pH range:
- 6-7.5 (activity range, recombinant enzyme); Rhaphiolepis bibas [Koeduka 2016]

Temperature optimum:
- 25 °C (assay at); Rhaphiolepis bibas [Koeduka 2016]

Cloning:
- gene EjMT1, DNA and amino acid sequence determination and analysis, sequence comparisons and phylogenetic tree, quantitative RT-PCR enzyme expression analysis, functional recombinant expression of His-tagged enzyme EjMT1 in Escherichia coli; Rhaphiolepis bibas [Koeduka 2016]

Purification:
- recombinant His-tagged enzyme EjMT1 from Escherichia coli by nickel affinity chromatography; Rhaphiolepis bibas [Koeduka 2016]

Enzyme: EC 2.1.1.B126: 4-methoxybenzoic acid carboxyl methyltransferase.
Class: Transferases > Transferring one-carbon groups > Methyltransferases
Synonyms: EjMBMT, EjMT1, MBMT, p-methoxybenzoic acid carboxyl methyltransferase
KEGG pathways: Biosynthesis of secondary metabolites; alpha-Linolenic acid metabolism
Protein:
- A0A1B4Z3V0 (flowers and leaves collected in winter at the Uji campus (E135°48', N34°54') of Kyoto University, Japan); Rhaphiolepis bibas [Koeduka 2016]
Names used:
- EjMBMT; Rhaphiolepis bibas [Koeduka 2016]
- EjMT1; Rhaphiolepis bibas [Koeduka 2016]
- MBMT; Rhaphiolepis bibas [Koeduka 2016]
- p-methoxybenzoic acid carboxyl methyltransferase; Rhaphiolepis bibas [Koeduka 2016]

References:
[Koeduka 2016] Koeduka, T.; Kajiyama, M.; Suzuki, H.; Furuta, T.; Tsuge, T.; Matsui, K. Benzenoid biosynthesis in the flowers of Eriobotrya japonica molecular cloning and functional characterization of p-methoxybenzoic acid carboxyl methyltransferase (2016), Planta, 244, 725-736 .